Pathway figure: Pathological cascade driven by Ca2+ overload in PH
Paper: The Potential Role of Calcium Channels in Pulmonary Hypertension. Ping Wu, et al. Biomed Res Int. 2026;2026(NA). PMC13140825, F2

Caption: Pathological cascade driven by Ca2+ overload in PH. Right (contraction axis): Ca2+ binds CaM, activating myosin light chain kinase (MLCK), which phosphorylates myosin light chains (MLC‐P) to drive actomyosin crossbridging and sustained vascular contraction. Membrane depolarization from contraction further activates voltage‐dependent Ca2+ channels (VDCCs), creating a positive feedback loop with transient receptor potential canonical (TRPC) channels. Left (proliferation axis): Ca2+/CaM activates Ca2+/calmodulin‐dependent kinase II (CaMKII), which stimulates the nuclear factor of activated T cells (NFAT) pathway, upregulating cell‐cycle regulators like cyclin D1 to propel cells from G0/G1 into S phase. These combined pathways synergistically increase pulmonary vascular resistance (PVR) and pulmonary artery pressure (PAP), fueling disease progression. This figure was created by the authors
